mir206-2 (ZFIN:ZDB-MIRNAG-090929-187)
Organism: Danio rerio
Type: Gene Ontology causal activity model

Annotated activities:
- mir206-2 acts causally upstream of or within miRNA-mediated post-transcriptional gene silencing [PMID 28701377]
- mir206-2 acts causally upstream of or within somite development [PMID 28701377]
- mir206-2 acts causally upstream of or within mesenchymal to epithelial transition [PMID 28701377]
- mir206-2 acts causally upstream of or within convergent extension involved in gastrulation [PMID 22615492]